A microbial biotransformation rule
Aerobic Likelihood: Very unlikely
EAWAG-BBD Reaction(s):
- 4-Hydroxybenzoyl-CoA (CC(C)(COP(O)(=O)OP(O)(=O)OC[C@H]1O[C@H]([C@H](O)[C@@H]1OP(O)(O)=O)n1cnc2c(N)ncnc12)[C@@H](O)C(=O)NCCC(=O)NCCSC(=O)c1ccc(O)cc1) + oxidized ferredoxin => Benzoyl-CoA (CC(C)(COP(O)(=O)OP(O)(=O)OCC1OC(C(O)C1OP(O)(O)=O)n1cnc2c(N)ncnc12)C(O)C(=O)NCCC(=O)NCCSC(=O)c1ccccc1) + reduced ferredoxin + H2O; catalysed by 4-hydroxybenzoyl-CoA reductase (EC 1.3.7.9); reference: Glockler R, Tschech A, Fuchs G. FEBS Lett (1989) 251(1-2): 237-40.
Comments:
CoA ligation to the carboxyl group occurs prior to reductive elimination of the ring hydroxyl group but is bypassed in this rule for simplification.
Enzymes whose known reactions match this rule in silico (enviLink): 4-hydroxybenzoyl-CoA reductase (EC 1.1.7.1).

Rule bt0230: 4-Hydroxybenzoyl-CoA derivative -> Benzoyl-CoA derivative.